# Pimecrolimus Drug Metabolism Action Pathway (PW144463)

Organism: Homo sapiens
Category: Drug Action

## Compounds and other labels in the diagram
Pimecrolimus